Pathway figure: Graphic illustration of current understanding of the PtHrP, Ihh, and the FGFr3 signaling pathways associated with endochondral bone formation
Paper: INDIAN HEDGEHOG SIGNALING PATHWAY DIFFERENCES BETWEEN SWARM RAT CHONDROSARCOMA AND NATIVE RAT CHONDROCYTES. George S Oji, et al. Iowa Orthop J. 2007;27:9-16. PMC2151203, F1
Possible Homo sapiens genes, matched automatically to the figure's text: IHH, FGFR3, PTHLH
